Pate4 (MGI:MGI:1930790)
Organism: Mus musculus
Type: Gene Ontology causal activity model

Annotated activities:
- Pate4 acts causally upstream of or within response to wounding [direct assay: PMID 18387948]
- Pate4 acts causally upstream of or within modulation of chemical synaptic transmission [direct assay: PMID 18387948]
Other statements:
- Pate4 (located in acrosomal vesicle) [sequence orthology: PMID 18387948]
- Pate4 (located in extracellular region) [sequence orthology: PMID 18387948]